Organism: Homo sapiens
Location: Membrane; Multi-pass membrane protein (Potential)
General function: Amino acid transport and metabolism
Specific function: Probable sodium-dependent amino acid/proton antiporter
Domains: Aa_trans (PF01490)

Associated metabolites
Sodium

References
PMID 15489334, PMID 12508121, PMID 12845534

Protein: Probable sodium-coupled neutral amino acid transporter 6 (gene SLC38A6, UniProt Q8IZM9, HMDBP09069, locus 14q23.1); also called N-system amino acid transporter 1, NAT-1, Na(+)-coupled neutral amino acid transporter 6, Solute carrier family 38 member 6